a decanoyl-[acp domain within a fatty acid synthase] (cpd48720) in ModelSEED biochemistry

formula C24H44N3O9PR2S, charge 0; SMILES *[NH2+][C@@H](COP(=O)([O-])OCC(C)(C)[C@@H](O)C(=O)NCCC(=O)NCCSC(=O)CCCCCCCCC)C(*)=O

MetaCyc Decanoyl-TYPE-I-FAS-ACPs

Consumed in:
- NADP + a decanoyl-[acp domain within a fatty acid synthase] <=> NADPH + H+ + a (2E)-dec-2-enoyl-[acp domain within a fatty acid synthase] (rxn57784)
- H+ + Malonyl-CoA + a decanoyl-[acp domain within a fatty acid synthase] <=> CoA + CO2 + a 3-oxododecanoyl-[acp domain within a fatty acid synthase] (rxn58070)